Pyruvate Metabolism in Yersinia pestis CO92
Subsystem of iPC815, a genome-scale metabolic model of Yersinia pestis CO92. It holds 9 reactions and 12 genes.

1. Acetate kinase, EC 2.7.2.15, 2.7.2.1
   Acetate + ATP <-> Acetyl phosphate + ADP  (cytosol)
   Genes: ackA or purT

2. Phosphotransacetylase, EC 2.3.1.8
   Acetyl-CoA + Phosphate <-> Acetyl phosphate + CoA  (cytosol)
   Genes: pta

3. Acetyl-CoA synthetase, EC 6.2.1.1
   Acetate + ATP + CoA -> Acetyl-CoA + AMP + Diphosphate  (cytosol)
   Genes: acs

4. Acetaldehyde dehydrogenase (acetylating), EC 1.2.1.10
   Acetaldehyde + CoA + NAD+ <-> Acetyl-CoA + H+ + NADH  (cytosol)
   Genes: adhE

5. Alcohol dehydrogenase (ethanol), EC 1.1.1.71, 1.1.1.1
   Ethanol + NAD+ <-> Acetaldehyde + H+ + NADH  (cytosol)
   Genes: YPO_RS08490 or adhE

6. D-lactate dehydrogenase, EC 1.1.1.28
   D-Lactate + NAD+ <-> H+ + NADH + Pyruvate  (cytosol)
   Genes: dld or YPO_RS12640

7. Pyruvate formate lyase, EC 2.3.1.54
   CoA + Pyruvate -> Acetyl-CoA + Formate  (cytosol)
   Genes: grcA or (pflB and pflA)

8. L-lactate dehydrogenase, EC 1.1.1.27
   L-Lactate + NAD+ <-> H+ + NADH + Pyruvate  (cytosol)

9. Oxaloacetate decarboxylase, EC 4.1.1.3, 1.1.1.38, 1.1.1.40
   H+ + Oxaloacetate -> CO2 + Pyruvate  (cytosol)
   Genes: YPO_RS11335